Organism: Escherichia coli O157:H7

Sub-pathway: (S)-tetrahydrodipicolinate from L-aspartate
Step 2 of 4: Aspartate-semialdehyde dehydrogenase, gene asd (Z4797), UniProt P0A9R0, EC 1.2.1.11
  L-aspartate 4-semialdehyde + phosphate + NADP(+) = 4-phospho-L-aspartate + NADPH + H(+) [RHEA:24284]
  Function: Catalyzes the NADPH-dependent formation of L-aspartate-semialdehyde (L-ASA) by the reductive dephosphorylation of L-aspartyl-4-phosphate.
  Evidence for the pathway: by sequence model
Step 3 of 4: 4-hydroxy-tetrahydrodipicolinate synthase, gene dapA (Z3737), UniProt P63944, EC 4.3.3.7
  L-aspartate 4-semialdehyde + pyruvate = (2S,4S)-4-hydroxy-2,3,4,5-tetrahydrodipicolinate + H2O + H(+) [RHEA:34171]
  Location: Cytoplasm
  Function: Catalyzes the condensation of (S)-aspartate-beta-semialdehyde [(S)-ASA] and pyruvate to 4-hydroxy-tetrahydrodipicolinate (HTPA).
  Evidence for the pathway: by sequence model
Step 4 of 4: 4-hydroxy-tetrahydrodipicolinate reductase, gene dapB (Z0036), UniProt P58209, EC 1.17.1.8
  (S)-2,3,4,5-tetrahydrodipicolinate + NAD(+) + H2O = (2S,4S)-4-hydroxy-2,3,4,5-tetrahydrodipicolinate + NADH + H(+) [RHEA:35323]
  (S)-2,3,4,5-tetrahydrodipicolinate + NADP(+) + H2O = (2S,4S)-4-hydroxy-2,3,4,5-tetrahydrodipicolinate + NADPH + H(+) [RHEA:35331]
  Location: Cytoplasm
  Evidence for the pathway: by sequence model

Sub-pathway: LL-2,6-diaminopimelate from (S)-tetrahydrodipicolinate (succinylase route)
Step 1 of 3: 2,3,4,5-tetrahydropyridine-2,6-dicarboxylate N-succinyltransferase, gene dapD (Z0176), UniProt Q8X8Y7, EC 2.3.1.117
  (S)-2,3,4,5-tetrahydrodipicolinate + succinyl-CoA + H2O = (S)-2-succinylamino-6-oxoheptanedioate + CoA [RHEA:17325]
  Location: Cytoplasm
Step 2 of 3: Acetylornithine/succinyldiaminopimelate aminotransferase, gene argD (Z4720), UniProt Q8X4S6, EC 2.6.1.11, 2.6.1.17
  N(2)-acetyl-L-ornithine + 2-oxoglutarate = N-acetyl-L-glutamate 5-semialdehyde + L-glutamate [RHEA:18049]
  N-succinyl-(2S,6S)-2,6-diaminopimelate + 2-oxoglutarate = (S)-2-succinylamino-6-oxoheptanedioate + L-glutamate [RHEA:11960]
  Cofactors: pyridoxal 5'-phosphate
  Location: Cytoplasm
  Evidence for the pathway: by sequence model
Step 3 of 3: Succinyl-diaminopimelate desuccinylase, gene dapE (Z3730), UniProt Q8XBE0, EC 3.5.1.18
  N-succinyl-(2S,6S)-2,6-diaminopimelate + H2O = (2S,6S)-2,6-diaminopimelate + succinate [RHEA:22608]
  Cofactors: Zn(2+), Co(2+)
  Evidence for the pathway: by sequence model

Sub-pathway: DL-2,6-diaminopimelate from LL-2,6-diaminopimelate
Step 1 of 1: Diaminopimelate epimerase, gene dapF (Z5326), UniProt P0A6K2, EC 5.1.1.7
  (2S,6S)-2,6-diaminopimelate = meso-2,6-diaminopimelate [RHEA:15393]
  Location: Cytoplasm
  Function: Catalyzes the stereoinversion of LL-2,6-diaminopimelate (L,L-DAP) to meso-diaminopimelate (meso-DAP), a precursor of L-lysine and an essential component of the bacterial peptidoglycan.
  Evidence for the pathway: by sequence model

Pathway: L-lysine biosynthesis via DAP pathway (amino-acid biosynthesis) in Escherichia coli O157:H7.
